RDH16 (Retinol dehydrogenase 16, O75452), Homo sapiens
======================================================

Lipid metabolism enzyme curated in SwissLipids (SLP:000000801). Curated reactions: 5.

1. androsterone + NAD+ => NADH + 5alpha-androstane-3,17-dione + H+ (RHEA:20382)
2. NAD+ + all-trans-retinol => H+ + NADH + all-trans-retinal (RHEA:21285)
3. 13-cis-retinol + NAD+ => 13-cis-retinal + NADH + H+ (RHEA:42057)
4. NAD+ + 5alpha-androstane-3alpha,17beta-diol => 17beta-hydroxy-5alpha-androstan-3-one + H+ + NADH (RHEA:42005)
5. 17beta-hydroxy-5alpha-androstan-3-one + NADH + H(+) => 5alpha-androstane-3alpha,17beta-diol + NAD(+) (RHEA:42006)